# (-)-Epiafzelechin
KEGG compound C12128
Also called: epi-Afzelechin

Properties
- Formula: C15H14O5
- Exact mass: 274.0841
- Mol weight: 274.27

Reactions
- (-)-Epiafzelechin + 2 NADP+ <=> Pelargonidin + 2 NADPH + H+ (R06541, EC 1.3.1.77)

Pathways
- Flavonoid biosynthesis (map00941)
- Biosynthesis of secondary metabolites (map01110)

Classification
- Lipids > PK  Polyketides > PK12 Flavonoids > PK1202 Flavans, Flavanols and Leucoanthocyanidins
- Phytochemical compounds > Flavonoids > Flavonoids > Flavan 3-ols

Cross-references
- PubChem: 14275
- ChEBI: 31028
- LIPIDMAPS: LMPK12020036
- KNApSAcK: C00008805
- J-GLOBAL: J18.806I
